superpathway of salicylate degradation (MetaCyc pathway)

9 reactions in ModelSEED biochemistry, ordered through shared intermediates.

1. NADH + O2 + 2 H+ + SALC => H2O + NAD + CO2 + Catechol
  salicylate,NADH:oxygen oxidoreductase (1-hydroxylating, decarboxylating), rxn00589; EC 1.14.13.1
2. O2 + Catechol => 2 H+ + cis,cis-Muconate
  Catechol:oxygen 1,2-oxidoreductase(decyclizing), rxn00588; EC 1.13.11.1
3. H+ + cis,cis-Muconate <=> (S)-5-Oxo-2,5-dihydrofuran-2-acetate
  2,5-Dihydro-5-oxofuran-2-acetate lyase (decyclizing), rxn15641; EC 5.5.1.1; dG'0 -1.9 +/- 0.8 kcal/mol (openTECR)
4. (S)-5-Oxo-2,5-dihydrofuran-2-acetate => H+ + 3-oxoadipate-enol-lactone
  (S)-5-oxo-2,5-dihydrofuran-2-acetate delta3-delat2-isomerase, rxn15642; EC 5.3.3.4
5. H2O + 3-oxoadipate-enol-lactone <=> 3-Oxoadipate
  4-carboxymethylbut-3-en-4-olide enol-lactonohydrolase, rxn02144; EC 3.1.1.24
6. Succinyl-CoA + 3-Oxoadipate <=> Succinate + 3-Oxoadipyl-CoA
  Succinyl-CoA:3-oxoadipate CoA-transferase, rxn02143; EC 2.8.3.6; dG'0 2.8 +/- 1.5 kcal/mol (dGPredictor)
7. Acetyl-CoA + Succinyl-CoA <=> CoA + 3-Oxoadipyl-CoA
  Succinyl-CoA:acetyl-CoA C-acyltransferase, rxn00598; EC 2.3.1.-, 2.3.1.16, 2.3.1.174; dG'0 7.6 +/- 0.7 kcal/mol (eQuilibrator)
8. Muconolactone <=> H+ + cis,cis-Muconate
  2,5-Dihydro-5-oxofuran-2-acetate lyase (decyclizing), rxn02782; EC 5.5.1.1; dG'0 1.9 +/- 0.8 kcal/mol (openTECR)
9. Muconolactone => H+ + 3-oxoadipate-enol-lactone
  5-oxo-2,5-dihydrofuran-2-acetate delta3-delat2-isomerase, rxn02971; EC 5.3.3.4

Classes: Aromatic Compound Degradation; Degradation/Utilization/Assimilation

Contains: 3-oxoadipate degradation; catechol degradation III (ortho-cleavage pathway); catechol degradation to β-ketoadipate; salicylate degradation I